HTR1A homodimer complex (5-hydroxytryptamine receptor 1A, HTR1A, UniProt P08908)

Organism: Homo sapiens

Function:
This is one of the several different receptors for 5- hydroxytryptamine (serotonin), a biogenic hormone that functions as a neurotransmitter, a hormone, and a mitogen. The activity of this receptor is mediated by G proteins that inhibit adenylate cyclase activity